Pathway figure: Pathways surrounding transaldolase
Paper: Systematic phenome analysis of Escherichia coli multiple-knockout mutants reveals hidden reactions in central carbon metabolism. Kenji Nakahigashi, et al. Mol Syst Biol. 2009;5:306-306. PMC2758719, F4
Possible Homo sapiens genes, matched automatically to the figure's text: ENO3, RICTOR, PAEP, ENO4, ENO2, ENO1, RASA1, DERA, UBR5, FBP1

Caption: Pathways surrounding transaldolase. (A) Metabolic map of wild type during growth on xylose. (B) Currently accepted metabolism of transaldolase-deficient mutant (Tal deletion) on xylose and pgi-Tal deletion on glucose. Only the metabolites within the red circle could be produced in Tal deletion on xylose. Reactions indicated by blue arrows are additionally possible in the pgi-Tal knockout on glucose. (C) A map indicating a possible bypass pathway through deoxyribonucleosides (reactions shown in blue). The directions of the reactions shown in red are fixed to the reverse of the wild-type direction when the bypass is the sole source of carbon flux from xylose. (D) Possible metabolism of the Tal-deletion strain on gluconate, using currently known reactions. The reactions shown in red are required if ED pathway and/or the bypass shown in panel C is the sole source of carbon flux. (E) Relative amounts (talAB/wild type) of metabolite (box) and mRNA (diamond) are shown on the metabolic map. (F) Flux distribution of the wild type and talAB mutant growing on xylose. The novel reactions and the transaldolase reaction are shown in red and blue, respectively. The relative flux of each reaction (with incorporation of xylose set to 100) is shown at the respective position (upper, wild type; lower, talAB). See for detailed results.
